PTPN7: pathway-derived functional interactions
Reactome functional interaction network. Organism: Homo sapiens.

- PTPN7 acts on [activation, same complex, shared input] MAPK1, MAPK3.